OVOL1 (Homo sapiens): relations recorded in Comparative Toxicogenomics Database
This database curates links between chemicals and genes. Its gene-to-gene pairs are inferred by rule, often only because both genes are linked to the same chemical, so the cited papers may not show a direct effect.

OVOL1 has its expression controlled by NOG [PMID 27188386]; TGFB1 [PMID 30165855].
OVOL1 is affected by 17beta-estradiol [PMID 30165855]; 2,3,7,8-tetrachlorodibenzodioxine [PMID 23152189, 26290441, 27562557]; 4,4'-sulfonyldiphenol [PMID 34979203, 37834465]; Arsenic [PMID 32525701, 36861143]; S-(1,2-dichlorovinyl)-L-cysteine [PMID 35811015]; Silver [PMID 28959546]; aflatoxin B1 [PMID 21641981, 30157460]; atrazine [PMID 22378314]; benzo[a]pyrene [PMID 20064835, 27901495, 30157460]; bis(2-ethylhexyl) phthalate [PMID 31163220]; bisphenol A [PMID 27174447, 37834465]; copper(II) sulfate [PMID 19549813]; crocidolite asbestos [PMID 25351596]; dorsomorphin [PMID 27188386]; endosulfan [PMID 26615145, 29391264]; hydrogen peroxide [PMID 20044591]; hydroquinone [PMID 31256213]; ketoconazole [PMID 26873447]; leflunomide [PMID 28988120]; menadione [PMID 20044591]; mercury dibromide [PMID 26272509, 27188386]; methylisothiazolinone [PMID 31629900]; p-chloromercuribenzoic acid [PMID 26272509, 27188386]; panobinostat [PMID 26272509, 27188386]; perfluorooctanoic acid [PMID 37834465].
OVOL1 is affected by phenylmercury acetate [PMID 26272509, 27188386]; silicon dioxide [PMID 23806026, 25351596]; sodium arsenite [PMID 24570342, 34032870]; trichostatin A [PMID 24935251]; valproic acid [PMID 23179753, 24383497, 26272509, 27188386, 29154799].